# Csk (C-terminal Src kinase)

Organism: Homo sapiens
Source: Phospho.ELM

Substrates and sites (5):
- FGR (FGR proto-oncogene, Src family tyrosine kinase): Y523 EDYFTSAEPQYQPGDQT; PMID 7515063
- FYN (FYN proto-oncogene, Src family tyrosine kinase): Y531 EDYFTATEPQYQPGENL; PMID 1985196
- LYN (LYN proto-oncogene, Src family tyrosine kinase): Y508 DDFYTATEGQYQQQP; PMID 9171348
- PTPRC (protein tyrosine phosphatase receptor type C): Y1216 RPGMVSTFEQYQFLYDVIAST; PMID 7507203
- SRC (SRC proto-oncogene, non-receptor tyrosine kinase): Y530 EDYFTSTEPQYQPGENL; PMID 12468645
